Reaction: L-proline (MNXM114) + H(+) (MNXM1) + acetate (MNXM26) = N-acetyl-L-proline (MNXM63517) + H2O (WATER)
Mass and charge balanced.
Compounds:
- L-proline (MNXM114; chebi:60039), C5H9NO2, charge 0, SMILES O=C([O-])[C@@H]1CCC[NH2+]1
- H(+) (MNXM1; mnx:PROTON), H, charge 1, SMILES [H+]
- acetate (MNXM26; chebi:30089), C2H3O2, charge -1, SMILES CC(=O)[O-]
- N-acetyl-L-proline (MNXM63517; chebi:21560), C7H11NO3, charge 0, SMILES CC(=O)N1CCC[C@H]1C(=O)O
- H2O (WATER; mnx:WATER), H2O, charge 0, SMILES [H]O[H]

The same reaction in each source database:
- SABIO-RK: H2O + N-Acetyl-L-proline = L-Proline + Acetate

Names: N-acyl-aliphatic-L-amino acid amidohydrolase
EC numbers: 3.5.1.14 (N-acyl-aliphatic-L-amino acid amidohydrolase)
Source identifiers: SABIO-RK 8139
MetaNetX MNXR133714
